3-Hydroxyoctadecanoyl-CoA
KEGG compound C16217
Also called: 3-Hydroxystearoyl-CoA; beta-Hydroxystearoyl-CoA

Properties:
  Formula: C39H70N7O18P3S
  Exact mass: 1049.3711
  Mol weight: 1050.00

Reactions:
  3-Oxostearoyl-CoA + NADPH + H+ <=> 3-Hydroxyoctadecanoyl-CoA + NADP+ (R07759, EC 1.1.1.330)
  3-Hydroxyoctadecanoyl-CoA <=> (2E)-Octadecenoyl-CoA + H2O (R07760, EC 4.2.1.134)

Pathways:
  Fatty acid metabolism (map01212)

Classification:
  Lipids > FA  Fatty acyls > FA07 Fatty esters > FA0705 Fatty acyl CoAs

Cross-references:
  CAS: 42578-91-6
  PubChem: 47205525
  LIPIDMAPS: LMFA07050223
  NIKKAJI: J2.798.870I
